a 2-hydroxycarbonyl (cpd39928) in ModelSEED biochemistry

formula C2H3O2R, charge 0; SMILES *C(=O)CO

Synonyms: 2-hydroxycarbonyl compounds; alpha-hydroxycarbonyl compound

ChEBI 52501

Formed in:
- NADP + an L-glycol <=> NADPH + H+ + a 2-hydroxycarbonyl (rxn48610)
- NAD + an L-glycol <=> NADH + H+ + a 2-hydroxycarbonyl (rxn48611)